SynGO synapse annotation of Abhd17b
GO-CAM causal activity model. Organism: Rattus norvegicus.
Rationale: Fig.5: "Expression of ABHD17 selectively depalmitoylates PSD-95 in neurons" - "When wild-type ABHD17B was overexpressed by an AAV vector, the amount of di-palmitoylated PSD-95 was greatly reduced and that of non-palmitoylated PSD-95 was inversely increased (Fig. 5). " Fig.6: "Expression of ABHD17 reduces synaptic clustering of PSD-95 and AMPA receptor in neurons" - "Consistent with biochemical data, expression of ABHD17B dramatically reduced the intensity of synaptic PSD-95 clusters (Fig. 6A,B) ... Because palmitoylation-deficient GluA1 mutant shows the normal cell-surface distribution (Hayashi et al., 2005), it is suggested that the reduction of synaptic GluA1 is mediated by decreased PSD-95 scaffolds rather than slight GluA1 depalmitoylation." Fig.8; "ABHD17 specifically mediates PSD-95 depalmitoylation in neurons. " - "When we simultaneously knocked-down ABHD17A, 17B, and 17C by the AAV-miRNA vector (Fig. 3E), ... Importantly, triple-knockdown of ABHD17 members apparently delayed PSD-95 depalmitoylation process (Fig. 8A, B) and significantly prolonged the half-life of palmitate on PSD-95 to 4.8 ± 1.3 h (Fig. 8D). When neurons were treated with 2-BP for 2 h, the intensity of synaptic PSD-95 clusters was significantly reduced (Fig. 8E,F), indicating rapid depalmitoylation of PSD-95 at local synapses. Consistent with biochemical data, this reduction of PSD-95 clusters was significantly suppressed in neurons in which ABHD17 members were knocked-down. ". Experimental description: "Differential subcellular distribution of FLAG-tagged ABHD proteins and Lypla2. Note that some populations of ABHD17A localized at the postsynaptic membranes labeled by pan-Shank antibody (red) in 14 DIV rat hippocampal neurons." - "The cDNAs of rat ...ABHD17A (NM_001006983), ... ABHD17B (NM_146096), ABHD17C (NM_133722), ..."
Gene products: Abhd17b

Annotated activities:
1. activity of Abhd17b [PMID 27307232]
   part of: protein catabolic process (occurs in synapse) [PMID 27307232]
2. activity of Abhd17b [PMID 27307232]
   part of: protein catabolic process (occurs in synapse (occurs in glutamatergic synapse (part of hippocampal formation))) [PMID 27307232]